MNXR144826: Aminomethyltransferase, mitochondrial

Reaction: NADH (MNXM10) [side 1] + (6R)-5,10-methylene-5,6,7,8-tetrahydrofolate (MNXM1102150) [side 1] + CO2 (MNXM13) [side 2] + NH4(+) (MNXM729302) [side 2] = (6S)-5,6,7,8-tetrahydrofolate (MNXM1103936) [side 1] + glycine (MNXM29) [side 1] + NAD(+) (MNXM8) [side 1]
Mass and charge balanced. Transport between compartments.
Compounds:
- NADH (MNXM10; chebi:57945), C21H27N7O14P2, charge -2, SMILES NC(=O)C1=CN([C@@H]2O[C@H](COP(=O)([O-])OP(=O)([O-])OC[C@H]3O[C@@H](N4C=NC5=C4N=CN=C5N)[C@H](O)[C@@H]3O)[C@@H](O)[C@H]2O)C=CC1
- (6R)-5,10-methylene-5,6,7,8-tetrahydrofolate (MNXM1102150; chebi:15636), C20H21N7O6, charge -2, SMILES NC1=NC2=C(C(=O)N1)N1CN(C3=CC=C(C(=O)N[C@@H](CCC(=O)[O-])C(=O)[O-])C=C3)C[C@H]1CN2
- CO2 (MNXM13; chebi:16526), CO2, charge 0, SMILES O=C=O
- NH4(+) (MNXM729302; chebi:28938), H4N, charge 1, SMILES [H][N+]([H])([H])[H]
- (6S)-5,6,7,8-tetrahydrofolate (MNXM1103936; chebi:57453), C19H21N7O6, charge -2, SMILES NC1=NC2=C(N[C@@H](CNC3=CC=C(C(=O)N[C@@H](CCC(=O)[O-])C(=O)[O-])C=C3)CN2)C(=O)N1
- glycine (MNXM29; chebi:57305), C2H5NO2, charge 0, SMILES [NH3+]CC(=O)[O-]
- NAD(+) (MNXM8; chebi:57540), C21H26N7O14P2, charge -1, SMILES NC(=O)C1=CC=C[N+]([C@@H]2O[C@H](COP(=O)([O-])OP(=O)([O-])OC[C@H]3O[C@@H](N4C=NC5=C4N=CN=C5N)[C@H](O)[C@@H]3O)[C@@H](O)[C@H]2O)=C1

The same reaction in each source database:
- ModelSEED rxn12977 (Aminomethyltransferase, mitochondrial; Aminomethyltransferase; GCV1_1): NAD [inside] + Glycine [inside] + Tetrahydrofolate [inside] = NADH [inside] + CO2 [outside] + NH3 [outside] + 5-10-Methylenetetrahydrofolate [inside]
